# lymphotoxin beta (TNF superfamily, member 3)
KEGG ortholog K03157
Symbol: LTB, TNFC

Pathways:
* Cytokine-cytokine receptor interaction (map04060)
* NF-kappa B signaling pathway (map04064)
* Rheumatoid arthritis (map05323)

Functional classification:
* KEGG Orthology (KO) > Brite Hierarchies > Protein families: signaling and cellular processes > Cytokines and neuropeptides
* Cytokines and neuropeptides > Cytokines > Tumor necrosis fators

Genes in model organisms:
* Homo sapiens (human): LTB
* Mus musculus (house mouse): Ltb
* Rattus norvegicus (rat): Ltb

Cross-references:
* GO: 0005164

References:
* Gaur U and Aggarwal BB. Regulation of proliferation, survival and apoptosis by members of the TNF superfamily. Biochem Pharmacol 66:1403-8 (2003) doi:10.1016/S0006-2952(03)00490-8
* Bodmer JL et al. The molecular architecture of the TNF superfamily. Trends Biochem Sci 27:19-26 (2002) doi:10.1016/S0968-0004(01)01995-8
* Warzocha K et al. Identification of two lymphotoxin beta isoforms expressed in human lymphoid cell lines and non-Hodgkin's lymphomas. Biochem Biophys Res Commun 238:273-6 (1997) PMID:9299492
